Pathway figure: Functional effects of Notch-regulated miRNAs in glioblastoma
Paper: Role of Notch Signaling Pathway in Glioblastoma Pathogenesis. Riccardo Bazzoni, et al. Cancers (Basel). 2019 Mar;11(3):292. PMC6468848, F3
Automatic matches of the figure's words to Homo sapiens gene names (unchecked): NOTCH1, NOTCH2, UVRAG, DLL3
Automatic matches of the figure's words to Mus musculus gene names (unchecked): Notch1, Notch2, Uvrag, Dll3

Caption: Functional effects of Notch-regulated miRNAs in glioblastoma. Red miRNAs are downregulated while the green ones are upregulated in Glioblastoma cells.
